An enzyme

## Reaction
  NADPH + H+ + acceptor = NADP+ + reduced acceptor

## Reactions in KEGG
  Acceptor + NADPH + H+ <=> Reduced acceptor + NADP+ (R00282)

## Substrates
  NADPH; H+; acceptor

## Products
  NADP+; reduced acceptor

This enzyme is NADPH dehydrogenase.
EC 1.6.99.1
Class: Oxidoreductases > Acting on NADH or NADPH > With unknown physiological acceptors
Systematic name: NADPH:acceptor oxidoreductase
Also called: NADPH2 diaphorase; NADPH diaphorase; OYE; diaphorase; dihydronicotinamide adenine dinucleotide phosphate dehydrogenase; NADPH-dehydrogenase; NADPH-diaphorase; NADPH2-dehydrogenase; old yellow enzyme; reduced nicotinamide adenine dinucleotide phosphate dehydrogenase; TPNH dehydrogenase; TPNH-diaphorase; triphosphopyridine diaphorase; triphosphopyridine nucleotide diaphorase; NADPH2 dehydrogenase; NADPH:(acceptor) oxidoreductase

## Comment
  A flavoprotein (FMN in yeast, FAD in plants).

## Orthologs
  NADPH2 dehydrogenase (K00354): budding yeast OYE2, OYE3

## History
  EC 1.6.99.1 created 1961, modified 1976

## References
  Akesson A et al. Old yellow enzyme. In: Boyer PD, Lardy H, Myrback K (eds). The Enzymes. 2nd ed. Vol. 7. New York: Academic Press; 1963. p. 477-494.
  AVRON M and JAGENDORF AT. Some further investigations on chloroplast TPNH diaphorase. Arch Biochem Biophys 72:17-24 (1957) PMID:13471057
  Jagendorf AT. Chloroplast TPNH diaphorase. Methods Enzymol 6:430-434 (1963)
  Theorell H. Das gelbe Oxydationsferment. Biochem Z 278:263-290 (1935)
  AKESON A and THEORELL H. Molecular weight and FMN content of crystallin old yellow enzyme. Arch Biochem Biophys 65:439-48 (1956) PMID:13373435
